Possible Homo sapiens genes, matched automatically to the figure's text: PCCB, XRCC1

Caption: Differential expression of genes related to the ethylmalonyl-CoA and methylmalonyl-CoA pathways when cells are grown in the presence of 1,2-PD. Orange arrows represent downregulation of the ethylmalonyl-CoA pathway in response to 1,2-PD, blue arrows represent upregulation of the methylmalonyl-CoA pathway, and black arrows represent no significant change in expression. TCA, tricarboxylic acid.
Paper: Characterization of a Glycyl Radical Enzyme Bacterial Microcompartment Pathway in Rhodobacter capsulatus. Heidi S. Schindel, et al. J Bacteriol. 2019 Mar 1;201(5):e00343-18. PMC6379579, F4
Pathway figure: Differential expression of genes related to the ethylmalonyl-CoA and methylmalonyl-CoA pathways when cells are grown in the presence of 1,2-PD
